Reaction: 2 NADP(+) + 22-hydroxydocosanoate + H2O = docosanoate + O2 + 2 NADPH
Not balanced or not checked.
Compounds:
- NADP(+) (MNXM5; chebi:58349), C21H25N7O17P3, charge -3, SMILES NC(=O)C1=CC=C[N+]([C@@H]2O[C@H](COP(=O)([O-])OP(=O)([O-])OC[C@H]3O[C@@H](N4C=NC5=C4N=CN=C5N)[C@H](OP(=O)([O-])[O-])[C@@H]3O)[C@@H](O)[C@H]2O)=C1
- 22-hydroxydocosanoate (MNXM6761; chebi:76304), C22H43O3, charge -1, SMILES O=C([O-])CCCCCCCCCCCCCCCCCCCCCO
- H2O (WATER; mnx:WATER), H2O, charge 0, SMILES [H]O[H]
- docosanoate (MNXM7102; chebi:23858), C22H43O2, charge -1, SMILES CCCCCCCCCCCCCCCCCCCCCC(=O)[O-]
- O2 (MNXM735438; chebi:15379), O2, charge 0, SMILES O=O
- NADPH (MNXM738702; chebi:57783), C21H26N7O17P3, charge -4, SMILES NC(=O)C1=CN([C@@H]2O[C@H](COP(=O)([O-])OP(=O)([O-])OC[C@H]3O[C@@H](N4C=NC5=C4N=CN=C5N)[C@H](OP(=O)([O-])[O-])[C@@H]3O)[C@@H](O)[C@H]2O)C=CC1

The same reaction in each source database:
- ModelSEED: 2 NADPH + O2 + Docosanoate = H2O + 2 NADP + 22-Hydroxydocosanoate

Names: RXN-12155.c; RXN-12155.d; RXN-12155.r
EC numbers: 1.14.13.-
Source identifiers: ModelSEED rxn22473, ModelSEED rxn22474, ModelSEED rxn22475
MetaNetX MNXR176287
